brassinolide biosynthesis II (part 2 of 2)

Organism: Arabidopsis thaliana
Source: AraCyc PMN 17

Reactions in order (part 2 of 2):
12. (22S)-22-hydroxy-campest-4-en-3-one + a reduced [NADPH-hemoprotein reductase] + dioxygen => (22R,23R)-22,23-dihydroxy-campest-4-en-3-one + an oxidized [NADPH-hemoprotein reductase] + H2O (EC 1.14.14.147; RXN-11530)
   enzyme: (22S)-22-hydroxy-campest-4-en-3-one C-23 hydroxylase, encoded by CYP90D1 (AT3G13730); evidence: PMID 17138693. Note: CYP90C1 and CYP90D1 were found to be brassinosteroid (BR) C-23 hydroxylases involved in BR biosynthesis. They are functional redundant. Double mutants displayed the characteristic BR-deficient dwarf phenotype which was not seen in neither of the single mutants. CYP90C1 and CYP90D1 were expressed in insect cells, respectively. The recombinant proteins in the microsomal fractions were assayed for substrate specificities and enzyme activities. CYP90C1 and 90D1 exhibited similar enzyme kinetics in the in vitro assays. Both enzymes had much higher activities with substrates 3-epi-6-deoxocathasterone, (22S,24R)-22-hydroxy-5alpha-ergostan-3-one, and (22S,24R)-22-hydroxyergost-4-en-3-one. On the other hand, (22S)-22-hydroxycampesterol and 6-deoxocathasterone were poor substrates. Between the two enzymes, CYP90D1 had lower substrate Kms and higher enzyme efficiencies as measured by Kcat/Km.
   enzyme: (22S)-22-hydroxy-campest-4-en-3-one C-23 hydroxylase, encoded by CYP90C1 (AT4G36380); evidence: PMID 17138693, 15703058. Note: Two Arabidopsis mutant lines (null alleles) rot3-1 and rot3-4 could only be rescued by exogenous application of castasterone or brassinolide. Moreover, these lines accumulate two brassinolide intermediates: typhasterol and 6-deoxotyphasterol [PMID 15703058]. It was therefore postulated that the product of this gene is likely to be involved in the conversion of TY to CS and 6-deoxo-TY to 6-deoxo-CS. CYP90C1 and CYP90D1 were later found to be brassinosteroid (BR) C-23 hydroxylases involved in BR biosynthesis [PMID 17138693]. They are functional redundant. Double mutants displayed the characteristic BR-deficient dwarf phenotype which was not seen in neither of the single mutants. CYP90C1 and CYP90D1 were expressed in insect cells, respectively. The recombinant proteins in the microsomal fractions were assayed for substrate specificities and enzyme activities. CYP90C1 and 90D1 exhibited similar enzyme kinetics in the in vitro assays. Both enzymes had much higher activities with substrates 3-epi-6-deoxocathasterone, (22S,24R)-22-hydroxy-5alpha-ergostan-3-one, and (22S,24R)-22-hydroxyergost-4-en-3-one. On the other hand, (22S)-22-hydroxycampesterol and 6-deoxocathasterone were poor substrates. Between the two enzymes, CYP90D1 had lower substrate Kms and higher enzyme efficiencies as measured by Kcat/Km.
   enzyme: 3beta,22alpha-dihydroxysteroid 3-dehydrogenase, encoded by CYP90A1 (AT5G05690); evidence: PMID 8612270
   follows step 9
13. (22R,23R)-22,23-dihydroxy-campest-4-en-3-one + NADPH + H+ => 3-dehydro-6-deoxoteasterone + NADP+ (EC 1.3.1.22; RXN-11534)
   no enzyme is linked to this step in the database
14. 3-dehydro-6-deoxoteasterone + a reduced electron acceptor => 6-deoxotyphasterol + an oxidized electron acceptor (EC 1.1.99; RXN-776)
   no enzyme is linked to this step in the database
   follows step 11, 7
15. a reduced electron acceptor + (22S)-22-hydroxy-5α-campestan-3-one => 3-epi-6-deoxocathasterone + an oxidized electron acceptor (EC 1.1.99; RXN-11532)
   no enzyme is linked to this step in the database
   follows step 10
16. 3-epi-6-deoxocathasterone + a reduced [NADPH-hemoprotein reductase] + dioxygen => 6-deoxotyphasterol + an oxidized [NADPH-hemoprotein reductase] + H2O (EC 1.14.14.147; RXN-11531)
   enzyme: 3-epi-6-deoxocathasterone C-23 hydroxylase, encoded by CYP90D1 (AT3G13730); evidence: PMID 17138693. Note: CYP90C1 and CYP90D1 were found to be brassinosteroid (BR) C-23 hydroxylases involved in BR biosynthesis. They are functional redundant. Double mutants displayed the characteristic BR-deficient dwarf phenotype which was not seen in neither of the single mutants. CYP90C1 and CYP90D1 were expressed in insect cells, respectively. The recombinant proteins in the microsomal fractions were assayed for substrate specificities and enzyme activities. CYP90C1 and 90D1 exhibited similar enzyme kinetics in the in vitro assays. Both enzymes had much higher activities with substrates 3-epi-6-deoxocathasterone, (22S,24R)-22-hydroxy-5alpha-ergostan-3-one, and (22S,24R)-22-hydroxyergost-4-en-3-one. On the other hand, (22S)-22-hydroxycampesterol and 6-deoxocathasterone were poor substrates. Between the two enzymes, CYP90D1 had lower substrate Kms and higher enzyme efficiencies as measured by Kcat/Km.
   enzyme: 3-epi-6-deoxocathasterone C-23 hydroxylase, encoded by CYP90C1 (AT4G36380); evidence: PMID 17138693, 15703058. Note: Two Arabidopsis mutant lines (null alleles) rot3-1 and rot3-4 could only be rescued by exogenous application of castasterone or brassinolide. Moreover, these lines accumulate two brassinolide intermediates: typhasterol and 6-deoxotyphasterol [PMID 15703058]. It was therefore postulated that the product of this gene is likely to be involved in the conversion of TY to CS and 6-deoxo-TY to 6-deoxo-CS. CYP90C1 and CYP90D1 were later found to be brassinosteroid (BR) C-23 hydroxylases involved in BR biosynthesis [PMID 17138693]. They are functional redundant. Double mutants displayed the characteristic BR-deficient dwarf phenotype which was not seen in neither of the single mutants. CYP90C1 and CYP90D1 were expressed in insect cells, respectively. The recombinant proteins in the microsomal fractions were assayed for substrate specificities and enzyme activities. CYP90C1 and 90D1 exhibited similar enzyme kinetics in the in vitro assays. Both enzymes had much higher activities with substrates 3-epi-6-deoxocathasterone, (22S,24R)-22-hydroxy-5alpha-ergostan-3-one, and (22S,24R)-22-hydroxyergost-4-en-3-one. On the other hand, (22S)-22-hydroxycampesterol and 6-deoxocathasterone were poor substrates. Between the two enzymes, CYP90D1 had lower substrate Kms and higher enzyme efficiencies as measured by Kcat/Km.
   enzyme: 3beta,22alpha-dihydroxysteroid 3-dehydrogenase, encoded by CYP90A1 (AT5G05690); evidence: PMID 8612270
17. 6-deoxotyphasterol + dioxygen + a reduced [NADPH-hemoprotein reductase] => 6-deoxocastasterone + H2O + an oxidized [NADPH-hemoprotein reductase] (EC 1.14.14; RXN-777)
   enzyme: 6-deoxotyphasterol C-23 hydroxylase, encoded by CYP90D1 (AT3G13730); evidence: PMID 17138693. Note: CYP90C1 and CYP90D1 were found to be brassinosteroid (BR) C-23 hydroxylases involved in BR biosynthesis. They are functional redundant. Double mutants displayed the characteristic BR-deficient dwarf phenotype which was not seen in neither of the single mutants. CYP90C1 and CYP90D1 were expressed in insect cells, respectively. The recombinant proteins in the microsomal fractions were assayed for substrate specificities and enzyme activities. CYP90C1 and 90D1 exhibited similar enzyme kinetics in the in vitro assays. Both enzymes had much higher activities with substrates 3-epi-6-deoxocathasterone, (22S,24R)-22-hydroxy-5alpha-ergostan-3-one, and (22S,24R)-22-hydroxyergost-4-en-3-one. On the other hand, (22S)-22-hydroxycampesterol and 6-deoxocathasterone were poor substrates. Between the two enzymes, CYP90D1 had lower substrate Kms and higher enzyme efficiencies as measured by Kcat/Km.
   enzyme: 6-deoxotyphasterol C-23 hydroxylase, encoded by CYP90C1 (AT4G36380); evidence: PMID 17138693, 15703058. Note: Two Arabidopsis mutant lines (null alleles) rot3-1 and rot3-4 could only be rescued by exogenous application of castasterone or brassinolide. Moreover, these lines accumulate two brassinolide intermediates: typhasterol and 6-deoxotyphasterol [PMID 15703058]. It was therefore postulated that the product of this gene is likely to be involved in the conversion of TY to CS and 6-deoxo-TY to 6-deoxo-CS. CYP90C1 and CYP90D1 were later found to be brassinosteroid (BR) C-23 hydroxylases involved in BR biosynthesis [PMID 17138693]. They are functional redundant. Double mutants displayed the characteristic BR-deficient dwarf phenotype which was not seen in neither of the single mutants. CYP90C1 and CYP90D1 were expressed in insect cells, respectively. The recombinant proteins in the microsomal fractions were assayed for substrate specificities and enzyme activities. CYP90C1 and 90D1 exhibited similar enzyme kinetics in the in vitro assays. Both enzymes had much higher activities with substrates 3-epi-6-deoxocathasterone, (22S,24R)-22-hydroxy-5alpha-ergostan-3-one, and (22S,24R)-22-hydroxyergost-4-en-3-one. On the other hand, (22S)-22-hydroxycampesterol and 6-deoxocathasterone were poor substrates. Between the two enzymes, CYP90D1 had lower substrate Kms and higher enzyme efficiencies as measured by Kcat/Km.
   follows step 14
18. 6-deoxocastasterone + dioxygen + a reduced [NADPH-hemoprotein reductase] => 6α-hydroxy-6-deoxocastasterone + H2O + an oxidized [NADPH-hemoprotein reductase] (EC 1.14.14; RXN-778)
   enzyme: 6-deoxocastasterone 6-oxidase, encoded by CYP85A2 (AT3G30180); evidence: PMID 12529536, 18685225. Note: CYP85A2 is a multi-functional enzyme. First it was found to be a brassinosteroid C-6 oxidase [PMID 12529536]. Using a yeast transformation system, CYP85A2 was found to catalyze multiple steps in brassinosteroid biosynthesis, specifically C-6 oxidation of 6-deoxoteasterone to teasterone, 3-dehydro-6-deoxoteasterone to 3-dehydroteasterone, 6-deoxotyphasterol to typhasterol, and 6-deoxocastasterone to castasterone. CYP85A2 is a stronger C-6 oxidase than its homolog CYP85A1. In addition to be a brassinosteroid C-6 oxidase, CYP85A2 was shown to be a brassinolide synthase catalyzing the last lactonization step in brassinosteroid biosynthesis [PMID 16024588, 15710611]. In a most recent publication [PMID 18685225], CYP85A2 was found to be able to convert teasterone and typhasterol to 7-ox-teasterone and 7-ox-typhasterol respectively. It indicated that CYP85A2 also catalyzes lactonization reactions of teasterone and typhasterol. Both 7-ox-teasterone and 7-ox-typhasterol were detected in Arabidopsis and were found more active than teasterone and typhasterol on stimulating hypocotyl elongation.
   enzyme: 6-deoxocastasterone C6-oxidase, encoded by CYP85A1 (AT5G38970); evidence: PMID 11402205. Note: The biosynthesis of brassinosteroids is branched two parallel pathways, the early and late C-6 oxidation pathways according to the C-6 oxidation status of the compounds. In Arabidopsis, the C-6 oxidation of many brassinosteroids (but not all) is catalyzed by a steroid-6-oxidase encoded by the AtBR6Ox gene. This protein has characteristics of cytochrome P450 (consensus heme-binding sequence, N-terminal hydrophobic anchor-domain to the endoplasmic reticulum) and is designated CYP85A1 [PMID 11402205]. This steroid -6-oxidase has a broad substrate specificity and, when expressed in yeast, can catalyze the conversion of 6-deoxoteasterone to teasterone, 3-dehydro-6-deoxoteasterone to 3-dehydroteasterone, 6-deoxothyphasterol to typhasterol and 6-deoxocastasterone to castasterone [PMID 11402205]. At the time of this review the enzyme has not been purified.
19. 6α-hydroxy-6-deoxocastasterone + a reduced [NADPH-hemoprotein reductase] + dioxygen => castasterone + an oxidized [NADPH-hemoprotein reductase] + H2O (EC 1.14.19; RXN-779)
   enzyme: castasterone synthase, encoded by CYP85A2 (AT3G30180); evidence: PMID 12529536, 18685225. Note: CYP85A2 is a multi-functional enzyme. First it was found to be a brassinosteroid C-6 oxidase [PMID 12529536]. Using a yeast transformation system, CYP85A2 was found to catalyze multiple steps in brassinosteroid biosynthesis, specifically C-6 oxidation of 6-deoxoteasterone to teasterone, 3-dehydro-6-deoxoteasterone to 3-dehydroteasterone, 6-deoxotyphasterol to typhasterol, and 6-deoxocastasterone to castasterone. CYP85A2 is a stronger C-6 oxidase than its homolog CYP85A1. In addition to be a brassinosteroid C-6 oxidase, CYP85A2 was shown to be a brassinolide synthase catalyzing the last lactonization step in brassinosteroid biosynthesis [PMID 16024588, 15710611]. In a most recent publication [PMID 18685225], CYP85A2 was found to be able to convert teasterone and typhasterol to 7-ox-teasterone and 7-ox-typhasterol respectively. It indicated that CYP85A2 also catalyzes lactonization reactions of teasterone and typhasterol. Both 7-ox-teasterone and 7-ox-typhasterol were detected in Arabidopsis and were found more active than teasterone and typhasterol on stimulating hypocotyl elongation.
   enzyme: 6α-hydroxy-castasterone C6-oxidase, encoded by CYP85A1 (AT5G38970); evidence: PMID 11402205. Note: The biosynthesis of brassinosteroids is branched two parallel pathways, the early and late C-6 oxidation pathways according to the C-6 oxidation status of the compounds. In Arabidopsis, the C-6 oxidation of many brassinosteroids (but not all) is catalyzed by a steroid-6-oxidase encoded by the AtBR6Ox gene. This protein has characteristics of cytochrome P450 (consensus heme-binding sequence, N-terminal hydrophobic anchor-domain to the endoplasmic reticulum) and is designated CYP85A1 [PMID 11402205]. This steroid -6-oxidase has a broad substrate specificity and, when expressed in yeast, can catalyze the conversion of 6-deoxoteasterone to teasterone, 3-dehydro-6-deoxoteasterone to 3-dehydroteasterone, 6-deoxothyphasterol to typhasterol and 6-deoxocastasterone to castasterone [PMID 11402205]. At the time of this review the enzyme has not been purified.
20. castasterone + a reduced [NADPH-hemoprotein reductase] + dioxygen => brassinolide + an oxidized [NADPH-hemoprotein reductase] + H2O (EC 1.14.14.180; RXN-720)
   enzyme: brassinolide synthase, encoded by CYP85A2 (AT3G30180); evidence: PMID 12529536, 18685225. Note: CYP85A2 is a multi-functional enzyme. First it was found to be a brassinosteroid C-6 oxidase [PMID 12529536]. Using a yeast transformation system, CYP85A2 was found to catalyze multiple steps in brassinosteroid biosynthesis, specifically C-6 oxidation of 6-deoxoteasterone to teasterone, 3-dehydro-6-deoxoteasterone to 3-dehydroteasterone, 6-deoxotyphasterol to typhasterol, and 6-deoxocastasterone to castasterone. CYP85A2 is a stronger C-6 oxidase than its homolog CYP85A1. In addition to be a brassinosteroid C-6 oxidase, CYP85A2 was shown to be a brassinolide synthase catalyzing the last lactonization step in brassinosteroid biosynthesis [PMID 16024588, 15710611]. In a most recent publication [PMID 18685225], CYP85A2 was found to be able to convert teasterone and typhasterol to 7-ox-teasterone and 7-ox-typhasterol respectively. It indicated that CYP85A2 also catalyzes lactonization reactions of teasterone and typhasterol. Both 7-ox-teasterone and 7-ox-typhasterol were detected in Arabidopsis and were found more active than teasterone and typhasterol on stimulating hypocotyl elongation.

Genes (9): DET2, DWF4, CYP90D1, ROT3, CPD, SAX1, BR6OX2, BR6OX1, CYP724A1
